Pathway: L-histidine degradation into L-glutamate
Organism: Legionella pneumophila (strain Paris)

Class: Amino-acid degradation

Sub-pathway: N-formimidoyl-L-glutamate from L-histidine
Step 1 of 3: Histidine ammonia-lyase, gene hutH (lpp1335), UniProt Q5X5I5, EC 4.3.1.3
  L-histidine = trans-urocanate + NH4(+) [RHEA:21232]
  Location: Cytoplasm
  Evidence for the pathway: by sequence model
Step 3 of 3: Imidazolonepropionase, gene hutI (lpp0766), UniProt Q5X739, EC 3.5.2.7
  4-imidazolone-5-propanoate + H2O = N-formimidoyl-L-glutamate [RHEA:23660]
  Cofactors: Zn(2+), Fe(3+)
  Location: Cytoplasm
  Evidence for the pathway: by sequence model

Sub-pathway: L-glutamate from N-formimidoyl-L-glutamate (hydrolase route)
Step 1 of 1: Formimidoylglutamase, gene hutG (lpp0764), UniProt Q5X741, EC 3.5.3.8
  N-formimidoyl-L-glutamate + H2O = formamide + L-glutamate [RHEA:22492]
  Cofactors: Mn(2+)
  Function: Catalyzes the conversion of N-formimidoyl-L-glutamate to L-glutamate and formamide.
  Evidence for the pathway: by sequence model
